Polymorphism Near the Interleukin-28B Gene and Anti-Hepatitis C Viral Response
Polymorphism Near the Interleukin-28B Gene and Anti-Hepatitis C Viral Response. Yasuhiro Asahina, et al. J Clin Transl Hepatol. 2013 Sep;1(1):39-44. PMC4521272, Figure 1

Upon viral infection, cytoplasmic viral sensors (RIG-I) and toll-like receptors (TLRs) detect viral pathogens, which results in IFNβ and IFNλs gene activation via the adaptor molecule IPS-1. IFNβ binds to type I IFN receptors, whereas IFNλs bind to type III IFN receptors comprising IL10R–IL28R receptor complexes. Both receptors activate the Jak–STAT pathway, which upregulates a large number of ISGs by activating the IFN-stimulated response element (ISRE). IL28B promoter activity is reportedly lower with unfavorable IL28B SNPs.RIG-I and ISG expressions in patients with unfavorable IL28B genotypes tend to be high at baseline and are insufficiently induced by exogenous IFN administration, resulting in poor treatment outcomes with IFN-based therapy. IFNλ4 is created by ss469415590 variant (ΔG), which is in high linkage disequilibrium with rs12979860. Although IFNλ4 induces ISGs by activating ISRE, this preactivation of IFN signaling impairs HCV clearance and prevents further activation by exogenous type I and type III IFNs.

Possible Homo sapiens genes, matched automatically to the figure's text: IFNR, IFNAR1, TLR3, TLR7, IRF7, IRF3, IFNA4
